bis(2-chloroethyl)ethylamine
organism not stated, Comparative Toxicogenomics Database, MeSH C121482

Effects on cell and tissue processes:
- bis(2-chloroethyl)ethylamine results in increased DNA alkylation (PMID 23933409)
